A human signalling or metabolic network element (an asterisk marks a variant)

Definition:
(IE1-72,IE2-86) -> PI3K

Steps:
(1) (IE1-72,IE2-86) (UL123, UL122) activates PI3K (PIK3CA, PIK3CB, PIK3CD).

Perturbants:
  K22774 (IE1-72)  UL123; HCMV immediate-early protein 1
  K22775 (IE2-86)  UL122; Cytomegalovirus viral transcription factor IE2

Genes:
  PIK3CA; phosphatidylinositol-4,5-bisphosphate 3-kinase catalytic subunit alpha (GeneID 5290)
  PIK3CB; phosphatidylinositol-4,5-bisphosphate 3-kinase catalytic subunit beta (GeneID 5291)
  PIK3CD; phosphatidylinositol-4,5-bisphosphate 3-kinase catalytic subunit delta (GeneID 5293)

The network described above: HCMV IE1-72/IE2-86 to PI3K signaling pathway
KEGG network element N00387, Homo sapiens
Type: Pathogen

Network maps:
  Human cytomegalovirus (HCMV) (nt06167)

Pathways:
  Human cytomegalovirus infection (hsa05163)

Diseases:
  Cytomegalovirus infection (H00368)

References:
  Price P (ed). Manifestations of Cytomegalovirus Infection IntechOpen (2013) doi:10.5772/50832
  Michaelis M et al. The story of human cytomegalovirus and cancer: increasing evidence and open questions. Neoplasia 11:1-9 (2009) doi:10.1593/neo.81178
  Cobbs CS et al. Modulation of oncogenic phenotype in human glioma cells by cytomegalovirus IE1-mediated mitogenicity. Cancer Res 68:724-30 (2008) doi:10.1158/0008-5472.CAN-07-2291
  Yu Y and Alwine JC. Human cytomegalovirus major immediate-early proteins and simian virus 40 large T antigen can inhibit apoptosis through activation of the phosphatidylinositide 3'-OH kinase pathway and the cellular kinase Akt. J Virol 76:3731-8 (2002) doi:10.1128/JVI.76.8.3731-3738.2002
